Ateganosine (USAN/INN)
KEGG drug D13071

Properties
  Formula: C10H13N5O3S
  Exact mass: 283.0739
  Mol weight: 283.31

Efficacy
  Antineoplastic, Telomerase inhibitor

Targets
  TERT

Pathways of the targets
  Pathways in cancer (hsa05200)

Classification
  Target-based classification of drugs > Enzymes > Transferases (EC2) > Reverse transcriptase > TERT

Cross-references
  CAS: 789-61-7
  PubChem: 507530386
